Aminobacteriohopanetriol
KEGG compound C21123

Properties
* Formula: C35H63NO3
* Exact mass: 545.4808
* Mol weight: 545.8796

Reactions
* Ribosylhopane + L-Glutamate <=> Aminobacteriohopanetriol + 2-Oxoglutarate (R11118)

Cross-references
* PubChem: 312642092
